Review of metabolic pathways activated in cancer cells as determined through isotopic labeling and network analysis
Review of metabolic pathways activated in cancer cells as determined through isotopic labeling and network analysis. Wentao Dong, et al. Metab Eng. ;43(Pt B):113-124. PMC5552450, F2

The M2 isoform of pyruvate kinase (PKM2), which is preferentially expressed by cancer cells, has been hypothesized to promote an alternative catalytic activity that does not produce ATP, in contrast to PKM1. This potential mechanism would likely contribute to continual activation of phosphofructokinase (PFK), which is inhibited by ATP. Consequently, glycolytic flux may be enhanced. This alternative mechanism involves transfer of the phosphate group from phosphoenolpyruvate (PEP) to phosphoglycerate mutase 1 (PGAM1), which activates it. This positive feedback mechanism may drive the enhanced production of 2-phosphoglycerate (2PG), PEP and eventually enhance the overall PGAM1 activity. Through this mechanism, the generation of pyruvate may become partially decoupled from ATP production, which could enable a high rate of glycolysis. Activation and inhibition of enzyme activity are denoted by arrows and blunt arrows, respectively. The relative strengths of metabolic pathways and activation/inhibition effects are shown by the thickness of the arrows.
